sodium tungstate(VI)
Homo sapiens, Comparative Toxicogenomics Database, MeSH C025399

Sodium tungstate(VI) results in increased expression of mRNA:
- CD74, CRYAB, CSF3, HTATIP2, NQO1, S100A4, SKP2, STK26 (PMID 26164860)

Sodium tungstate(VI) results in decreased expression of mRNA:
- CCN2, CDKN1A, HOXB5, TGFB1 (PMID 26164860)

Sodium tungstate(VI) affects the expression of mRNA:
- AKT2, IGFBP2, TGFB2 (PMID 26164860)

Interactions in context:
- [sodium tungstate(VI) results in increased abundance of Tungsten] which results in decreased activity of PTPN1 protein (PMID 34320920)
- [sodium tungstate(VI) results in increased abundance of Tungsten] which results in decreased activity of XDH protein (PMID 34320920)

Effects on cell and tissue processes:
- [sodium tungstate(VI) results in increased abundance of Tungsten] which results in decreased cellular metabolic process, in Hep G2 Cells (PMID 34320920)
- [sodium tungstate(VI) results in increased abundance of Tungsten] which results in decreased cellular metabolic process, in HEK293 Cells (PMID 34320920)
- [sodium tungstate(VI) results in increased abundance of Tungsten] which results in decreased phosphatase activity, in Hep G2 Cells (PMID 34320920)
- [sodium tungstate(VI) results in increased abundance of Tungsten] which results in decreased phosphatase activity, in HEK293 Cells (PMID 34320920)
- sodium tungstate(VI) results in increased positive regulation of cell migration, in Bronchi, Epithelial Cells, Cell Line (PMID 26164860)
- [sodium tungstate(VI) results in increased abundance of Tungsten] which affects reactive oxygen species metabolic process, in Hep G2 Cells (PMID 34320920)
- [sodium tungstate(VI) results in increased abundance of Tungsten] which affects reactive oxygen species metabolic process, in HEK293 Cells (PMID 34320920)
- [[sodium tungstate(VI) results in increased abundance of Tungsten] which affects reactive oxygen species metabolic process] which results in increased abundance of Reactive Oxygen Species, in Hep G2 Cells (PMID 34320920)
- [[sodium tungstate(VI) results in increased abundance of Tungsten] which affects reactive oxygen species metabolic process] which results in increased abundance of Reactive Oxygen Species, in HEK293 Cells (PMID 34320920)
